MNXR173475: R06160

Reaction: Amylose = Cyclomaltodextrin + H2O
Not balanced or not checked.
Compounds:
- Amylose (MNXM727744; seedM:cpd11735), C6H10O5*2, charge 0, SMILES [*]O[C@H]1O[C@H](CO)[C@@H]([*])[C@H](O)[C@H]1O
- Cyclomaltodextrin (MNXM736940; seedM:cpd11792)
- H2O (WATER; mnx:WATER), H2O, charge 0, SMILES [H]O[H]
EC numbers: 3.2.1.54 (cyclomaltodextrinase)

The same reaction in each source database:
- ModelSEED rxn15592 (R06160): H2O + Cyclomaltodextrin = Amylose
